Curated chemical-gene interactions, Comparative Toxicogenomics Database
Organism: Caenorhabditis elegans

The compound results in increased activity of protein:
- unc-49 (PMID 24743647)

Compound: Piperazine (MeSH D000077489)
